MNXR99627: Folylpolyglutamate synthetase (DHF)

Reaction: 4 H(+) + 4 ADP + Pentaglutamyl folate (DHF) + 4 phosphate = 7,8-dihydrofolate + 4 ATP + 4 L-glutamate
Mass and charge balanced.
Compounds:
- H(+) (MNXM1; mnx:PROTON), H, charge 1, SMILES [H+]
- ADP (MNXM40333; chebi:456216), C10H12N5O10P2, charge -3, SMILES NC1=NC=NC2=C1N=CN2[C@@H]1O[C@H](COP(=O)([O-])OP(=O)([O-])[O-])[C@@H](O)[C@H]1O
- Pentaglutamyl folate (DHF) (MNXM4080; biggM:5dhf), C39H43N11O18, charge -6, SMILES [NH-]C1=NC2=C(N=C(CNC3=CC=C(C(=O)N(C(=O)CCC(N)C(=O)[O-])[C@@](C(=O)CCC(N)C(=O)[O-])(C(=O)OC(=O)CCC(N)C(=O)[O-])C(CC(=O)[O-])C(=O)CCC(N)C(=O)[O-])C=C3)CN2)C(O)=N1
- phosphate (MNXM9; chebi:43474), HO4P, charge -2, SMILES [H]OP(=O)([O-])[O-]
- 7,8-dihydrofolate (MNXM281; chebi:57451), C19H19N7O6, charge -2, SMILES NC1=NC2=C(N=C(CNC3=CC=C(C(=O)N[C@@H](CCC(=O)[O-])C(=O)[O-])C=C3)CN2)C(=O)N1
- ATP (MNXM3; chebi:30616), C10H12N5O13P3, charge -4, SMILES NC1=NC=NC2=C1N=CN2[C@@H]1O[C@H](COP(=O)([O-])OP(=O)([O-])OP(=O)([O-])[O-])[C@@H](O)[C@H]1O
- L-glutamate (MNXM741173; chebi:29985), C5H8NO4, charge -1, SMILES [NH3+][C@@H](CCC(=O)[O-])C(=O)[O-]

The same reaction in each source database:
- BiGG FPGS4 (Folylpolyglutamate synthetase (DHF)): 4 ADP C10H12N5O10P2 + 4 H+ + 4 Phosphate + Pentaglutamyl folate (DHF) = 4 ATP C10H12N5O13P3 + 7,8-Dihydrofolate + 4 L-Glutamate
- BiGG FPGS4m (Folylpolyglutamate synthetase (DHF), mitochondrial): 4 ADP C10H12N5O10P2 + 4 H+ + 4 Phosphate + Pentaglutamyl folate (DHF) = 4 ATP C10H12N5O13P3 + 7,8-Dihydrofolate + 4 L-Glutamate
